Increase, Heritable mutations in offspring
Key event 336, AOP-Wiki

Level of organisation: Individual
Component: process mutation (D009154), object deoxyribonucleic acid (CHEBI:16991), action increased
Upstream events: Alkylation, DNA; Increase, Mutations
Taxa (evidence): Mus musculus (high), medaka (moderate), Drosophila melanogaster (moderate)

Part of:
- Alkylation of DNA in male pre-meiotic germ cells leading to heritable mutations (AOP 15, as adverse outcome)

How it works:
Mutations occurring in the offspring are the adverse effect. These mutations may have many eventual consequences including embryonic or fetal death, or genetic disease in the offspring. If mutations are viable, the specific sites and sequence changes of the mutations will govern the phenotypic outcome of the inherited mutation.
DETAILS: Evolutionarily advantageous or beneficial mutations are expected to be rare. Thus, the majority of inherited mutations will be neutral, with a somewhat smaller proportion expected to be harmful. For example, Keightley (2012) used phylogenetic analysis to estimate that approximately 70 new mutations occur per generation, 2.2 of which, on average, are deleterious. These deleterious mutations affect the fitness of the organism (decreasing probability of reproducing) and thus impact the population. Alternatively, one must also consider pathogenic mutations, including those that do not affect fitness (e.g., diseases that may occur later in life and do not affect ability to reproduce). It is currently not possible to fully measure the consequences of pathogenic mutations, because we lack appropriate methods to measure their penetrance (e.g., mutations with low odds ratios, diverse phenotypes, or that contribute to multigenic disorders, etc.). Thus, we currently do not have precise mechanisms to evaluate the full impacts of de novo mutations. However, increasing use of whole genome sequencing is shedding light on the rate, spectrum, and consequences of de novo mutations. Evidence is accumulating on the major role of de novo mutations in rare Mendelian and genetically heterogeneous diseases (e.g., reviewed in Veltman and Brunner, 2012; Geschwind and Flint, 2015; Walsch et al. 2010). The rate and spectrum of human mutations is reviewed in Campbell and Eichler (2013), and potential consequences of mutations explored in Shendure and Akey (2015). Estimates indicate approximately 100 loss-of-function variants in a human genome, with as many as 20 exhibiting complete loss of gene function (McLaughlin et al. 2010). As an example, based on full genome sequencing data, paternal de novo sequence mutations are expected to account for an equal amount of the genetic burden of disease in ageing fathers as maternal aneuploidies due to ageing (Hurles, 2012). It is important to note that although mutations in coding regions are expected to have large effects on fitness, the absolute number of mutations in non-coding sequence that is under selection is actually greater than coding sequence (Green and Ewing, 2013). In general, it is widely accepted that de novo mutations contribute to the overall population genetic disease burden. The application of whole genome sequencing in the clinic is providing new knowledge on the unprecedented extent to which de novo mutations are contributing to a whole host of idiopathic human genetic disorders (e.g., Lupski et al., 2011; Ku et al., 2013; Gilissen et al., 2014).

How it is measured or detected:
A heritable mutation is measured as a mutation occurring in the offspring that is not present in the parents and that is present in every cell type (the latter is not typically measured). Heritable mutations were previously measured using the Mouse Specific Locus Test (SLT) and variations on this assay (in rodents, fish and Drosophila). The Oak Ridge National Laboratory's SLT test, established by William and Lianne Russell, was the gold standard for heritable mutation screening for several decades. Transmission of mutations from exposed males to their offspring can also be measured by analysis of tandem repeat mutations, an accepted though not widely used method. No OECD guideline exists for either assay.
Mouse SLT or variations of this assay: The SLT and dominant cataract methods are no longer used today because they require too many rodents, but there is a fairly large database from the application of these methods. The SLT is based on the use of seven dominant visible trait markers in mice (Davis and Justice, 1998; Russell et al., 1979). Male mice are exposed to the mutagen and mated at varying times post-exposure to evaluate effects on different stages of spermatogenesis. Males are mated with females carrying recessive alleles at the seven loci screened in the assay. Functional mutations at the dominant (male) locus results in expression of the recessive phenotype in the offspring. These phenotypes include changes in coat colour, skeletal malformations, and other traits. Variations on this assay include looking at other visible traits including 34 common skeletal malformations and dominant cataracts. Additional variations include protein electrophoresis to explore protein changes (e.g., Lewis et al., 1991).
Tandem repeat mutation: Tandem repeat mutations can be measured in offspring using a similar approach. Male mice are exposed to the mutagen and mated various times post-exposure to non-exposed females. DNA fingerprinting is used to measure changes in repeat length in offspring relative to their parents. This is currently the only assay that is able to measure the same mutational endpoint in sperm as in offspring, supporting that transmission of mutations from sperm to the offspring occurs. For methodologies please see Vilarino-Guell et al. (2003). A wide range of human genetic disorders are associated with de novo length change mutations in tandem repeat sequences (Mirkin, 2007). However, it should also be noted that the mutations are induced through indirect mechanisms that are likely to be associated with polymerase errors during cell cycle arrest, rather than direct lesions at the locus (Yauk et al., 2002)
Next generation sequencing: With the advent and improvement in sequencing technologies, it is anticipated that heritable mutations will be measured by directly sequencing the offspring of males exposed to mutagenic agents. Current approaches require the exposure of parental gametes to a mutagenic agent, followed by mating and collection of offspring. Whole genome sequencing is applied to compare the genome sequences of parents and offspring to identify and haplotype (i.e., determine the parental origin) of de novo mutations (identified as mutations occurring in offspring but not their parents). Studies such as these have demonstrated that increasing paternal age causes an increase in both single nucleotide variants and tandem repeats in the offspring (Kong et al., 2012; Sun et al., 2012). Proof of principle of the ability of application of genomics tools (array comparative genome hybridization and next generation sequencing) has been published for male mice exposed to radiation (Adewoye et al., 2015). The authors show that the frequency of de novo copy number variants (CNVs) and insertion/deletion events (indels) are significantly elevated in offspring of radiation-exposed fathers. Several papers have described how research in this field should proceed (Beal and Somers, 2011; Yauk et al., 2012; Yauk et al., 2015) and propose that this will be a paradigm-changing technology.
Note: The Dominant Lethal test (OECD TG 478) is used to measure the effects of DNA damage in sperm on dominant lethality in the offspring. The overwhelming majority of dominant lethal mutations are due to chromosomal effects rather than gene mutations (Marchetti et al., 2005). Thus, this TG is not generally suited to the measurement of inherited gene mutations.

Taxonomic applicability:
Heritable mutations are the basis of evolution and occur in every species.

References:
Adewoye, A.B., S.J. Lindsay, Y.E. Dubrova and M.E. Hurles (2015), "The genome-wide effects of ionizing radiation on mutation induction in the mammalian germline", Nat Commun., 6: 6684.
Beal, M.A., T.C. Glenn and C.M. Somers (2011), "Whole genome sequencing for quantifying germline mutation frequency in humans and model species: cautious optimism", Mutation Research, 750(2): 96-106
Beal, M.A., A. Rowan-Carroll, C. Campbell, A. Williams, C.M. Somers, F. Marchetti and C.L. Yauk (2015), "Single-molecule PCR analysis of an unstable microsatellite for detecting mutations in sperm of mice exposed to chemical mutagens", Mutat. Res., 775: 26-32.
BEIR VII (2006), "Health Risks from Exposure to Low Levels of Ionizing Radiation", Academies NRCotN, editor. Washington, D.C.: National Academies Press.
Campbell, C.D. and E.E. Eichler (2013), "Properties and rates of germline mutations in humans", Trends Genet., 29(10): 575-584.
Cimino, M.C. (2006), "Comparative overview of current international strategies and guidelines for genetic toxicology testing for regulatory purposes", Environ. Mol. Mutagen., 47: 362–390.
Davis, A.P. and M.J. Justice (1998), "An Oak Ridge legacy: the specific locus test and its role in mouse mutagenesis", Genetics, 148(1): 7-12.
Geschwind, D.H. and J. Flint (2015), "Genetics and genomics of psychiatric disease", Science, 349(6255): 1489-1494
Green, P. and B. Ewing (2013), "Comment on “Evidence of abundant purifying selection in humans for recently acquired regulatory functions”", Science, 340(682) discussion 682.
Gilissen, C., J.Y. Hehir-Kwa, D.T. Thung, M. van de Vorst, B.W. van Bon, M.H. Willemsen, M. Kwint, I.M. Janssen, A. Hoischen, A. Schenck, R. Leach, R. Klein, R. Tearle, T. Bo, R. Pfundt, H.G. Yntema, B.B. de Vries, T. Kleefstra, H.G. Brunner, L.E. Vissers and J.A. Veltman (2014), "Genome sequencing identifies major causes of severe intellectual disability", Nature, 511(7509): 344-347.
Eastmond, D.A., A. Hartwig, D. Anderson, W.A. Anwar, M.C. Cimino, I. Dobrev, G.R. Douglas, T. Nohmi, D.H. Phillips and C. Vickers (2009), "Mutagenicity testing for chemical risk assessment: update of the WHO/IPCS Harmonized Scheme", Mutagenesis, 24(4): 341-349.
Kong, A., M.L. Frigge, G. Masson, S. Besenbacher, P. Sulem, G. Magnusson, S.A. Gudjonsson, A. Sigurdsson, A. Jonasdottir, W.S. Wong, G. Sigurdsson, G.B. Walters, S. Steinberg, H. Helgason, G. Thorleifsson, D.F. Gudbjartsson, A. Helgason, O.T. Magnusson, U. Thorsteinsdottir and K. Stefansson K. (2012), "Rate of de novo mutations and the importance of father's age to disease risk", Nature, 488(7412): 471-475.
Hurles, M. (2012), Older males beget more mutations", Nature Genetics, 44(11): 1174-1176.
International Conference on Harmonisation (ICH) (2011), "Guidance On Genotoxicity Testing And Data Interpretation For Pharmaceuticals Intended For Human Use S2(R1)" ICH Harmonised Tripartite Guideline, International Conference on Harmonization, Geneva, Switzerland.
Keightley, P.D. (2012), "Rates and Fitness Consequences of New Mutations in Humans", Genetics, 190(2): 295–304.
Ku, C. S., E.K. Tan and D.N. Cooper (2013), "From the periphery to centre stage: de novo single nucleotide variants play a key role in human genetic disease", J. Med. Genet., 50(4): 203-211.
Lewis, S.E., L.B. Barnett, B.M. Sadler and M.D. Shelby MD (1991), "ENU mutagenesis in the mouse electrophoretic specific-locus test, 1. Dose-response relationship of electrophoretically-detected mutations arising from mouse spermatogonia treated with ethylnitrosourea", Mutat Res., 249(2): 311-5.
Lupski, J.R., J.W. Belmont, E. Boerwinkle and R.A. Gibbs (2011), "Clan genomics and the complex architecture of human disease", Cell, 147(1): 32-43.
Marchetti, F. and A.J. Wyrobek (2005), "Mechanisms and consequences of paternally-transmitted chromosomal abnormalities", Birth Defects Res C Embryo Today, 75(2): 112-129.
Mirkin, S.M. (2007), "Expandable DNA repeats and human disease", Nature, 447(7147): 932-940.
Russell, W.L., E.M. Kelly, P.R. Hunsicker, J.W. Bangham, S.C. Maddux and E.L. Phipps (1979), "Specific-locus test shows ethylnitrosourea to be the most potent mutagen in the mouse" Proceedings of the National Academy of Sciences of the United States of America, 76(11): 5818-5819.
Russel, L.B. (2004), "Effects of male germ-cell stage on the frequency, nature and spectrum of induced specific-locus mutations in the mouse", Genetica, 122: 25-36.
Shendure, J. and J.M. Akey (2015), "The origins, determinants, and consequences of human mutations", Science, 349(6255): 1478-1483.
Sun, J.X., A. Helgason, G. Masson, S.S. Ebenesersdottir, H. Li, S. Mallick, S. Gnerre, N. Patterson, A. Kong, D. Reich and K. Stefansson (2012), "A direct characterization of human mutation based on microsatellites", Nat. Genet., 44(10): 1161-1165.
Veltman, J.A. and H.G. Brunner (2012), "De novo mutations in human genetic disease", Nat. Rev. Genet., 13(8): 565-575.
Vilarino-Guell, C., A.G. Smith and Y.E. Dubrova (2003), "Germline mutation induction at mouse repeat DNA loci by chemical mutagens" Mutation Research, 526(1-2): 63-73.
Walsh, T., M.K. Lee, S. Casadei, A.M. Thornton, S.M. Stray, C. Pennil, A.S. Nord, J.B. Mandell, E.M. Swisher and M.C. King (2010) "Detection of inherited mutations for breast and ovarian cancer using genomic capture and massively parallel sequencing", Proc Natl Acad Sci U S A., 107(28): 12629-12633.
United Nations (UN) (2013), "Globally Harmonized System of Classification and Labelling of Chemicals (GHS)", United Nations, New York, USA.
Yauk, C.L., Y.E. Dubrova, G.R. Grant and A.J. Jeffreys (2002), "A novel single molecule analysis of spontaneous and radiation-induced mutation at a mouse tandem repeat locus" Mutation Research. 500(1-2): 147-56.
Yauk, C.L., L.J. Argueso, S.S. Auerbach, P. Awadalla, S.R. Davis, D.M. Demarini, G.R. Douglas, Y.E. Dubrova, R.K. Elespuru, T.M. Glover, B.F. Hales , M.E. Hurles, C.B. Klein, J.R. Lupski, D.K. Manchester, F. Marchetti, A. Montpetit, J.J. Mulvihill, B. Robaire, W.A. Robbins, G.A. Rouleau, D.T. Shaughnessy, C.M. Somers, J.G. Taylor 6th, J. Trasler, M.D. Waters, T.E. Wilson, K.L. Witt and J.B. Bishop (2013), "Harnessing genomics to identify environmental determinants of heritable disease" Mutation Research, 752(1): 6-9.
Yauk, C.L., M.J. Aardema, J. van Benthem, J.B. Bishop, K.L. Dearfield, D.M. DeMarini, Y.E. Dubrova, M. Honma, J.R. Lupski, F. Marchetti, M.L. Meistrich, F. Pacchierotti, J. Stewart, M.D. Waters and G.R. Douglas (2015), "Approaches for Identifying Germ Cell Mutagens: Report of the 2013 IWGT Workshop on Germ Cell Assays", Mutat. Res. Genet. Toxicol. Environ. Mutagen. 783:36-54.